Diagram showing the possible mechanism of serotonin mediated signaling pathway activated by BME during learning
Molecular and Functional Characterization of Bacopa monniera: A Retrospective Review. Koilmani Emmanuvel Rajan, et al. Evid Based Complement Alternat Med. 2015;2015:945217. PMC4564644, Figure 1

Diagram showing the possible mechanism of serotonin mediated signaling pathway activated by BME during learning. (↑: increase; ↓: decrease).

Automatic matches of the figure's words to Homo sapiens gene names (unchecked): TPH2, CA1, AGO2, CREB1, SYP, BDNF
